Known iodocyclization of 1,8‐(bisalkynyl)naphthalene by a tandem radical/cationic pathway and the new gold‐catalyzed annulation reaction
Gold‐Catalyzed Annulation of 1,8‐Dialkynylnaphthalenes: Synthesis and Photoelectric Properties of Indenophenalene‐Based Derivatives. Sara Tavakkoli Fard, et al. Chemistry. 2021 Feb 15;27(10):3552-3559. PMC7898384, Figure 1
